Transfer of a GMP: reactions of human microbiome metabolites

Source: MiMeDB, the Microbial Metabolites Database

Reactions (main precursor => main product):
D-Mannose 1-phosphate => Guanosine diphosphate mannose; enzyme: Mannose-1-phosphate guanylyltransferase; found in 1 microbe, among them Escherichia coli; source PathBank
Guanosine triphosphate => Guanosine diphosphate mannose; enzyme: Mannose-1-phosphate guanylyltransferase; found in 1 microbe, among them Escherichia coli; source PathBank
Guanosine triphosphate => GDP-D-glycero-alpha-D-manno-heptose; enzyme: D-glycero-alpha-D-manno-heptose 1-phosphate guanylyltransferase; found in 2 microbes, among them Campylobacter jejuni, Aneurinibacillus thermoaerophilus; source RHEA
Guanosine triphosphate => Hydrogen Ion; enzyme: tRNA(His) guanylyltransferase; found in 7 microbes, among them Saccharomyces cerevisiae, Debaryomyces hansenii, Kluyveromyces lactis, Candida glabrata, Eremothecium gossypii, Neurospora crassa, Schizosaccharomyces pombe; source RHEA